Organism: Chlamydia pneumoniae (Chlamydophila pneumoniae)

Sub-pathway: 2-hydroxy-3-oxobutyl phosphate from D-ribulose 5-phosphate
Step 1 of 1: Riboflavin biosynthesis protein RibBA, gene ribBA (CPn_0872), UniProt Q9Z734, EC 4.1.99.12, 3.5.4.25
  D-ribulose 5-phosphate = (2S)-2-hydroxy-3-oxobutyl phosphate + formate + H(+) [RHEA:18457]
  GTP + 4 H2O = 2,5-diamino-6-hydroxy-4-(5-phosphoribosylamino)-pyrimidine + formate + 2 phosphate + 3 H(+) [RHEA:23704]
  Cofactors: Mg(2+), Mn(2+), Zn(2+)
  Evidence for the pathway: by sequence model

Sub-pathway: 5-amino-6-(D-ribitylamino)uracil from GTP
Step 1 of 4: Riboflavin biosynthesis protein RibBA, gene ribBA (CPn_0872), UniProt Q9Z734, EC 4.1.99.12, 3.5.4.25
  D-ribulose 5-phosphate = (2S)-2-hydroxy-3-oxobutyl phosphate + formate + H(+) [RHEA:18457]
  GTP + 4 H2O = 2,5-diamino-6-hydroxy-4-(5-phosphoribosylamino)-pyrimidine + formate + 2 phosphate + 3 H(+) [RHEA:23704]
  Cofactors: Mg(2+), Mn(2+), Zn(2+)
  Evidence for the pathway: by sequence model
Step 2 of 4: Riboflavin biosynthesis protein RibD, gene ribD (CPn_0871), UniProt Q9Z735, EC 3.5.4.26, 1.1.1.193
  2,5-diamino-6-hydroxy-4-(5-phosphoribosylamino)-pyrimidine + H2O + H(+) = 5-amino-6-(5-phospho-D-ribosylamino)uracil + NH4(+) [RHEA:21868]
  5-amino-6-(5-phospho-D-ribitylamino)uracil + NADP(+) = 5-amino-6-(5-phospho-D-ribosylamino)uracil + NADPH + H(+) [RHEA:17845]
  Cofactors: Zn(2+)
Step 3 of 4: Riboflavin biosynthesis protein RibD, gene ribD (CPn_0871), UniProt Q9Z735, EC 3.5.4.26, 1.1.1.193
  2,5-diamino-6-hydroxy-4-(5-phosphoribosylamino)-pyrimidine + H2O + H(+) = 5-amino-6-(5-phospho-D-ribosylamino)uracil + NH4(+) [RHEA:21868]
  5-amino-6-(5-phospho-D-ribitylamino)uracil + NADP(+) = 5-amino-6-(5-phospho-D-ribosylamino)uracil + NADPH + H(+) [RHEA:17845]
  Cofactors: Zn(2+)

Sub-pathway: riboflavin from 2-hydroxy-3-oxobutyl phosphate and 5-amino-6-(D-ribitylamino)uracil
Step 1 of 2: 6,7-dimethyl-8-ribityllumazine synthase, gene ribH (CPn_0873), UniProt Q9Z733, EC 2.5.1.78
  (2S)-2-hydroxy-3-oxobutyl phosphate + 5-amino-6-(D-ribitylamino)uracil = 6,7-dimethyl-8-(1-D-ribityl)lumazine + phosphate + 2 H2O + H(+) [RHEA:26152]
  Evidence for the pathway: by sequence model
Step 2 of 2: Riboflavin synthase, gene ribE (CPn_0532), UniProt Q9Z820, EC 2.5.1.9
  2 6,7-dimethyl-8-(1-D-ribityl)lumazine + H(+) = 5-amino-6-(D-ribitylamino)uracil + riboflavin [RHEA:20772]

Pathway: riboflavin biosynthesis (cofactor biosynthesis) in Chlamydia pneumoniae (Chlamydophila pneumoniae).
